A drug

Properties
Formula: C18H25N
Exact mass: 255.1987
Mol weight: 255.40

Efficacy
Antitussive

Name of this drug: Dimemorfan (INN)
KEGG drug D07848

Classification
Anatomical Therapeutic Chemical (ATC) classification > R RESPIRATORY SYSTEM > R05 COUGH AND COLD PREPARATIONS > R05D COUGH SUPPRESSANTS, EXCL. COMBINATIONS WITH EXPECTORANTS > R05DA Opium alkaloids and derivatives > R05DA11 Dimemorfan
Risk category of Japanese OTC drugs > Third-class OTC drugs > Inorganic and organic chemicals > Dimemorfan

Comment
Opium alkaloid, morphinan
ATC code: R05DA11
Chemical structure group: DG01080
Product (DG01080): D01506<JP>

Cross-references
CAS: 36309-01-0
PubChem: 96024545
LigandBox: D07848
NIKKAJI: J17.489K
